# Scutianine F
KEGG compound C10014

[Properties]
- Formula: C38H45N5O5
- Exact mass: 651.3421
- Mol weight: 651.79

[Cross-references]
- CAS: 64309-19-9
- PubChem: 12200
- KNApSAcK: C00002009
- NIKKAJI: J2.254.454C
